4-coumaroylamaranthin (cpd25374) in ModelSEED biochemistry

formula C39H38N2O21, charge -2, mass 872.0; SMILES O=C(C=Cc1ccc(O)cc1)O[C@H]1[C@H](O[C@H]2[C@H](Oc3cc4c(cc3O)[N+](=CC=C3C=C(C(=O)[O-])[NH2+][C@H](C(=O)[O-])C3)[C@H](C(=O)[O-])C4)O[C@H](CO)[C@@H](O)[C@@H]2O)O[C@H](C(=O)[O-])[C@@H](O)[C@@H]1O; InChIKey VYAFZESLHLWKCS-QBXHKHJLSA-L

Synonyms: celosianin I

MetaCyc CPD-8675

Formed in:
- Amaranthin + 1-O-coumaroyl-beta-D-glucose <=> beta-D-Glucose + 4-coumaroylamaranthin (rxn24960, EC 2.3.1.-)
- Amaranthin + 1-O-coumaroyl-beta-D-glucose <=> D-Glucose + 4-coumaroylamaranthin (rxn47641)